Reaction: hexanoyl-CoA + glycine = N-hexanoylglycine + CoA
Mass and charge balanced.
Compounds:
- hexanoyl-CoA (MNXM1103616; chebi:62620), C27H42N7O17P3S, charge -4, SMILES CCCCCC(=O)SCCNC(=O)CCNC(=O)[C@H](O)C(C)(C)COP(=O)([O-])OP(=O)([O-])OC[C@H]1O[C@@H](N2C=NC3=C2N=CN=C3N)[C@H](O)[C@@H]1OP(=O)([O-])[O-]
- glycine (MNXM29; chebi:57305), C2H5NO2, charge 0, SMILES [NH3+]CC(=O)[O-]
- N-hexanoylglycine (MNXM587747; chebi:64390), C8H15NO3, charge 0, SMILES CCCCCC(=O)NCC(=O)O
- CoA (MNXM727276; chebi:57287), C21H32N7O16P3S, charge -4, SMILES CC(C)(COP(=O)([O-])OP(=O)([O-])OC[C@H]1O[C@@H](N2C=NC3=C2N=CN=C3N)[C@H](O)[C@@H]1OP(=O)([O-])[O-])[C@@H](O)C(=O)NCCC(=O)NCCS

The same reaction in each source database:
- BiGG: Coenzyme A + H+ + Hexanoyl-Glycine = Glycine + Hexanoyl-CoA (n-C6:0CoA)
- VMH: Glycine + Hexanoyl-CoA (n-C6:0CoA) => h + Coenzyme A + Hexanoyl-Glycine

Names: Formation of Hexanoyl-Glycine

Source identifiers: BiGG HEXGLYc, VMH HEXGLYc
MetaNetX MNXR158162
